MNXR169668: reaction in the MetaNetX namespace

Reaction: 5 S-adenosyl-L-homocysteine + 7 CO2 + 10 A + 8 CoA + dehydroprobetaenone I + 6 H2O = acetyl-CoA + 10 AH2 + 7 malonyl-CoA + 5 S-adenosyl-L-methionine
Not balanced or not checked.
Compounds:
- S-adenosyl-L-homocysteine (MNXM1102167; chebi:57856), C14H20N6O5S, charge 0, SMILES NC1=NC=NC2=C1N=CN2[C@@H]1O[C@H](CSCC[C@H]([NH3+])C(=O)[O-])[C@@H](O)[C@H]1O
- CO2 (MNXM13; chebi:16526), CO2, charge 0, SMILES O=C=O
- A (MNXM35; chebi:13193), H4*, charge 0, SMILES [H][*]([H])([H])[H]
- CoA (MNXM727276; chebi:57287), C21H32N7O16P3S, charge -4, SMILES CC(C)(COP(=O)([O-])OP(=O)([O-])OC[C@H]1O[C@@H](N2C=NC3=C2N=CN=C3N)[C@H](O)[C@@H]1OP(=O)([O-])[O-])[C@@H](O)C(=O)NCCC(=O)NCCS
- dehydroprobetaenone I (MNXM747838; chebi:145061), C21H34O2, charge 0, SMILES CC[C@@H](C)[C@H]1C(C)=C[C@H]2C[C@@H](C)C[C@@H](C)[C@@H]2[C@@]1(C)C(=O)/C=C\O
- H2O (WATER; mnx:WATER), H2O, charge 0, SMILES [H]O[H]
- acetyl-CoA (MNXM1104266; chebi:57288), C23H34N7O17P3S, charge -4, SMILES CC(=O)SCCNC(=O)CCNC(=O)[C@H](O)C(C)(C)COP(=O)([O-])OP(=O)([O-])OC[C@H]1O[C@@H](N2C=NC3=C2N=CN=C3N)[C@H](O)[C@@H]1OP(=O)([O-])[O-]
- AH2 (MNXM1105763; chebi:17499), H4*, charge 0, SMILES [H][*]([H])([H])[H]
- malonyl-CoA (MNXM1106093; chebi:57384), C24H33N7O19P3S, charge -5, SMILES CC(C)(COP(=O)([O-])OP(=O)([O-])OC[C@H]1O[C@@H](N2C=NC3=C2N=CN=C3N)[C@H](O)[C@@H]1OP(=O)([O-])[O-])[C@@H](O)C(=O)NCCC(=O)NCCSC(=O)CC(=O)[O-]
- S-adenosyl-L-methionine (MNXM1363767; chebi:59789), C15H23N6O5S, charge 1, SMILES C[S+](CC[C@H]([NH3+])C(=O)[O-])C[C@H]1O[C@@H](N2C=NC3=C2N=CN=C3N)[C@H](O)[C@@H]1O

The same reaction in each source database:
- Rhea 51348: 7 malonyl-CoA + acetyl-CoA + 10 AH2 + 5 S-adenosyl-L-methionine + 2 H(+) = dehydroprobetaenone I + 10 A + 5 S-adenosyl-L-homocysteine + 7 CO2 + 8 CoA + 6 H2O
